MNXR135210: Thiosulfate:dithioerythritol sulfurtransferase

Reaction: thiosulfate (MNXM1094289) + dithioerythritol (MNXM3589) = hydrogen sulfide (MNXM1366460) + Dithioerythritol disulfide (MNXM17324) + sulfite (MNXM726339)
Not balanced or not checked.
EC numbers: 2.8.1.5 (thiosulfate--dithiol sulfurtransferase)

The same reaction in each source database:
- ModelSEED rxn06309 (Thiosulfate:dithioerythritol sulfurtransferase): H2S2O3 + DTE = Sulfite + H2S + Dithioerythritol disulfide
